6,7-dimethyl-8-ribityllumazine synthase (gene RIBH, UniProt Q4JVI6, HMDBP13894); also called DMRL synthase, LS, Lumazine synthase

Organism: Corynebacterium jeikeium K411
EC: 2.5.1.78
Specific function: Catalyzes the formation of 6,7-dimethyl-8-ribityllumazine by condensation of 5-amino-6-(D-ribitylamino)uracil with 3,4-dihydroxy-2-butanone 4-phosphate. This is the penultimate step in the biosynthesis of riboflavin.
Domains: DMRL_synthase (PF00885)

Pathways
Biosynthesis of cofactors (map01240); Biosynthesis of secondary metabolites (map01110); riboflavin biosynthesis; Riboflavin metabolism (map00740)

Associated metabolites
Lumazine

Gene Ontology
Biological process: riboflavin biosynthetic process
Cellular component: riboflavin synthase complex
Molecular function: 6,7-dimethyl-8-ribityllumazine synthase activity

References
PMID 15968079